Wyeosine-MimG Biosynthesis

Functional roles, each with the reactions it catalyses.

Thioredoxin reductase (EC 1.8.1.9)
  rxn05289: NADPH + H+ + trdox <=> NADP + trdrd
tRNA (Guanine37-N1) -methyltransferase (EC 2.1.1.31)
  rxn13784: (nothing) <=> RNA transcription

Class: RNA Metabolism > RNA processing and modification